ALDH18A1 (Homo sapiens): relations recorded in HumanCyc
Pathway Commons derived these pairs by rule from the database's reactions. Any PMIDs belong to those reactions, and may not test the pair.

ALDH18A1 catalyses a step that follows the step catalysed by GLUD1 [PMID 429360, 753382, 10037775, 11092761, 11903050, 12054821]; GLUD2 [PMID 429360, 3368458, 8207021, 10037775, 11092761, 11903050 and 2 more]; GOT2 [PMID 754189, 1973834, 3346220, 6930651, 7460273, 9537447 and 6 more].